A lipid-related gene of Drosophila melanogaster (LIPID MAPS Proteome Database).

KEGG pathways: Phototransduction - fly
Reactome pathways: Arachidonate production from DAG; Effects of PIP2 hydrolysis; G alpha (q) signalling events; Gastrin-CREB signalling pathway via PKC and MAPK; GPCR downstream signaling; Hemostasis; Platelet activation, signaling and aggregation; Signaling by GPCR; Signal Transduction
GO function: lipoprotein lipase activity (IEA)
GO process: lipid metabolic process (IEA)
Domains: Alpha/Beta hydrolase fold; Fungal lipase-like domain

This is inaE, inactivation no afterpotential E (Drosophila melanogaster).